MRPL10: pathway-derived functional interactions
Reactome functional interaction network. Organism: Homo sapiens.

- MRPL10 is acted on by [catalysis, same complex, shared input] AURKAIP1, CHCHD1, DAP3, ERAL1, KGD4, MRPS10, MRPS11, MRPS12, MRPS14, MRPS15, MRPS16, MRPS17, MRPS18A, MRPS18B, MRPS18C, MRPS2, MRPS21, MRPS22, MRPS23, MRPS24, MRPS25, MRPS26, MRPS27, MRPS28, MRPS30, MRPS31, MRPS33, MRPS34, MRPS35, MRPS5, MRPS6, MRPS7, MRPS9, PTCD3.
- MRPL10 is acted on by [catalysis, shared input] MTIF2, MTIF3.
- MRPL10 is functionally linked, without direction, to [same complex, shared input] GFM1, GFM2, MRPL58, MRRF, MTRF1L, TUFM.
- MRPL10 is functionally linked, without direction, to [same complex] GADD45GIP1, MRPL1, MRPL11, MRPL12, MRPL13, MRPL14, MRPL15, MRPL16, MRPL17, MRPL18, MRPL19, MRPL2, MRPL20, MRPL21, MRPL22, MRPL23, MRPL24, MRPL27, MRPL28, MRPL3, MRPL30, MRPL32, MRPL33, MRPL34, MRPL35, MRPL36, MRPL37, MRPL38, MRPL39, MRPL4, MRPL40, MRPL41, MRPL42, MRPL43, MRPL44, MRPL45, MRPL46, MRPL47, MRPL48, MRPL49, MRPL50, MRPL51, MRPL52, MRPL53, MRPL54, MRPL55, MRPL57, MRPL9, OXA1L.